Pathway figure: MicroRNAs and Oxidative Stress: An Intriguing Crosstalk to Be Exploited in the Management of Type 2 Diabetes
Paper: MicroRNAs and Oxidative Stress: An Intriguing Crosstalk to Be Exploited in the Management of Type 2 Diabetes. Teresa Vezza, et al. Antioxidants (Basel). 2021 May;10(5):802. PMC8159096, F1
Possible Homo sapiens genes, matched automatically to the figure's text: PRRT2, PRKCA, PRKCB, PRKCD, PRKCE, PRKCG, PRKCH, PRKCI, PRKCQ, PRKCZ, PRKD3, CYBA, CYBB, DUOX1, DUOX2, NCF1, NCF2, NCF4, NOX1, NOX3, NOX4, NOX5, RAC1, DECR1, PDX1, MAPK8, MAPK9, MAPK10, PRKAA1, PRKAA2, PRKAB1, PRKAB2, PRKAG1, PRKAG2, PRKAG3, TXNIP, MTOR, NOS3, ENO4, EDN1, NFKB1, GPX1, GPX2, GPX3, GPX4, GPX5, GPX6, GPX7, GPX8, SOD1, SOD2, SOD3, NEUROD1, HNF1B

Caption: Relationship between type 2 diabetes and oxidative stress. Hyperglycemia, dyslipidemia, and insulin resistance play key roles in oxidative stress and diabetes development. Briefly, increased glucose levels promote different mechanisms, such as autoxidation of glucose, accumulation of advanced glycation-end products (AGE) and nitric oxide (NO), activation of diacylglycerol (DAG), activation of polyol-sorbitol pathway, and an increase in protein kinase C (PKC), which, in turn, lead to the generation of oxidative stress, impairment of mitochondrial function, and induction of inflammatory events. The figure summarizes the most relevant involved processes and signaling pathways. Up and down arrows indicate an increase and decrease, respectively. Abbreviations: AGEs, advanced glycation-end products; AMPK, AMP-activated protein kinase; ETC, electron transport chain; FoxO1, Forkhead box protein O1; GPx, glutathione peroxidase; GSH, reduced glutathione; NADPH, nicotinamide adenine dinucleotide phosphate; NF-кB, nuclear factor kappa-light-chain-enhancer of activated B cells; NO, nitric oxide; eNOS, endothelial nitric oxide synthase; mTOR, mammalian target of rapamycin; NLRP3, (nucleotide oligomerization domain (NOD), leucine-rich repeat (LRR) and pyrin domain (PYD)); OXPHOS, oxidative phosphorylation system; PDX-1, pancreatic and duodenal homeobox 1; PKC, protein kinase C; RAGEs, receptor for AGEs; ROS, reactive oxygen species; SOD, dismutase; JNK, c-Jun N-terminal kinase; T2D, type 2 diabetes; TXNIP, thioredoxin-interacting protein.
